Thiamine diphosphate biosynthesis in Oryza sativa subsp. japonica (Rice)

Class: Cofactor biosynthesis

Sub-pathway: 4-amino-2-methyl-5-diphosphomethylpyrimidine from 5-amino-1-(5-phospho-D-ribosyl)imidazole
Step 2 of 3: Probable thiamine biosynthetic bifunctional enzyme, chloroplastic, gene Os12g0192500, UniProt Q2QWK9, EC 2.5.1.3, 2.7.1.49
  2-[(2R,5Z)-2-carboxy-4-methylthiazol-5(2H)-ylidene]ethyl phosphate + 4-amino-2-methyl-5-(diphosphooxymethyl)pyrimidine + 2 H(+) = thiamine phosphate + CO2 + diphosphate [RHEA:47844]
  2-(2-carboxy-4-methylthiazol-5-yl)ethyl phosphate + 4-amino-2-methyl-5-(diphosphooxymethyl)pyrimidine + 2 H(+) = thiamine phosphate + CO2 + diphosphate [RHEA:47848]
  4-methyl-5-(2-phosphooxyethyl)-thiazole + 4-amino-2-methyl-5-(diphosphooxymethyl)pyrimidine + H(+) = thiamine phosphate + diphosphate [RHEA:22328]
  4-amino-5-hydroxymethyl-2-methylpyrimidine + ATP = 4-amino-2-methyl-5-(phosphooxymethyl)pyrimidine + ADP + H(+) [RHEA:23096]
  Cofactors: Mg(2+)
  Location: Plastid, chloroplast
  Function: Essential for thiamine biosynthesis. Bifunctional enzyme that catalyzes the phosphorylation of hydroxymethylpyrimidine phosphate (HMP-P) to HMP-PP and condenses 4-methyl-5-(beta-hydroxyethyl)thiazole monophosphate (THZ-P) and 2-methyl-4-amino-5-hydroxymethyl pyrimidine pyrophosphate (HMP-PP) to form thiamine monophosphate (TMP).

Sub-pathway: thiamine diphosphate from thiamine
Step 1 of 1: Thiamine pyrophosphokinase 1, gene TPK1 (Os01g0931400), UniProt Q5JK24, EC 2.7.6.2
  thiamine + ATP = thiamine diphosphate + AMP + H(+) [RHEA:11576]
  Location: Cytoplasm, cytosol
  Function: Catalyzes the phosphorylation of thiamine to thiamine pyrophosphate (TPP). TPP is an active cofactor for enzymes involved in glycolysis and energy production. Plant leaves require high levels of TPP for photosynthesis and carbohydrate metabolism (By similarity).
Step 1 of 1: Thiamine pyrophosphokinase 2, gene TPK2 (Os01g0356500), UniProt Q0JMW0, EC 2.7.6.2
  thiamine + ATP = thiamine diphosphate + AMP + H(+) [RHEA:11576]
  Location: Cytoplasm, cytosol
Step 1 of 1: Thiamine pyrophosphokinase 3, gene TPK3 (Os05g0367400), UniProt Q60DX1, EC 2.7.6.2
  thiamine + ATP = thiamine diphosphate + AMP + H(+) [RHEA:11576]
  Location: Cytoplasm, cytosol
  Function: Catalyzes the phosphorylation of thiamine to thiamine pyrophosphate (TPP). TPP is an active cofactor for enzymes involved in glycolysis and energy production. Plant leaves require high levels of TPP for photosynthesis and carbohydrate metabolism (By similarity).

Sub-pathway: thiamine phosphate from 4-amino-2-methyl-5-diphosphomethylpyrimidine and 4-methyl-5-(2-phosphoethyl)-thiazole
Step 1 of 1: Probable thiamine biosynthetic bifunctional enzyme, chloroplastic, gene Os12g0192500, UniProt Q2QWK9, EC 2.5.1.3, 2.7.1.49
  2-[(2R,5Z)-2-carboxy-4-methylthiazol-5(2H)-ylidene]ethyl phosphate + 4-amino-2-methyl-5-(diphosphooxymethyl)pyrimidine + 2 H(+) = thiamine phosphate + CO2 + diphosphate [RHEA:47844]
  2-(2-carboxy-4-methylthiazol-5-yl)ethyl phosphate + 4-amino-2-methyl-5-(diphosphooxymethyl)pyrimidine + 2 H(+) = thiamine phosphate + CO2 + diphosphate [RHEA:47848]
  4-methyl-5-(2-phosphooxyethyl)-thiazole + 4-amino-2-methyl-5-(diphosphooxymethyl)pyrimidine + H(+) = thiamine phosphate + diphosphate [RHEA:22328]
  4-amino-5-hydroxymethyl-2-methylpyrimidine + ATP = 4-amino-2-methyl-5-(phosphooxymethyl)pyrimidine + ADP + H(+) [RHEA:23096]
  Cofactors: Mg(2+)
  Location: Plastid, chloroplast
